Candidate Drosophila melanogaster genes, from OCR of the figure and alias matching: On, Off, Rae1, mats, sav, wts, yki, Diap1, Mer, sd, gm

Caption: (A-D) We propose a revised Hippo Pathway model. The schematics show a simplified model of Drosophila Hippo Pathway core components Hpo, Sav, Mats, and Wts and downstream targets DIAP1, Yki, and Rae1. Due to the complexity of the Hippo signaling network, not all upstream regulators, downstream targets, or crosstalk with other pathways are pictured. (A) When the Hippo Pathway is active (“ON”), DIAP1 is down-regulated transcriptionally due to Yki inactivation [] and post-translationally by direct phosphorylation by the core cassette [, ]. Inactivation of Yki restricts cell growth (for example, due to decreased bantam (ban) transcription [] and myc transcription [], not pictured) and impairs S-phase entry by decreasing cyclin E transcription []. Down-regulation of Rae1 impairs S-phase entry () and mitotic progression in part by promoting cycA and cycB loss (). (B) When the Hippo Pathway is inactive (“OFF”), Yki promotes increased ban [] and myc [] (not pictured) and DIAP1 [] transcription to promote growth and survival. DIAP1 levels increase further to promote cell death resistance due to the absence of de-stabilizing phosphorylation [, ]. Rae1 accumulates due to absence of Wts-mediated downregulation ( and ) and together with the Yki-dependent increased cyclin E promotes S-phase entry. Rae1 promotes accumulation of cycA and cycB to promote proliferation (Figs and ). (C) When Hippo signaling is lost but Rae1 levels are not sufficient to meet the demands of the overgrowing tissue (“OFF Rae1 loss”), the subsequent imbalance causes catastrophic tissue loss (). (D) We propose a possible model of a Rae1 feedback circuit to explain Rae1 regulation of Yki activity. Upstream components Mer and Ex promote activation of the core kinase cassette []. The core cassette then inhibits Yki and Rae1. Ex also plays a role to inhibit Yki by direct binding (not pictured) [–]. When active, Yki promotes transcription of mer and ex to promote pathway feedback. Dotted lines in this simplified, conceptual model represent possible interactions between the Hippo signaling components tested in as candidate targets of feedback from Rae1. Our data () clearly shows a role for Rae1 to regulate Mer, Hpo, and Wts levels and to promote tubulin acetylation either or both of which may explain the Rae1 interactions with Yki (Figs and ). We cannot rule out a role for Rae1 to inhibit Yki directly (dashed line).
Paper: The Hippo Pathway Targets Rae1 to Regulate Mitosis and Organ Size and to Feed Back to Regulate Upstream Components Merlin, Hippo, and Warts. Maryam Jahanshahi, et al. PLoS Genet. 2016 Aug;12(8):e1006198. PMC4975479, F10
Pathway figure: The Hippo Pathway Targets Rae1 to Regulate Mitosis and Organ Size and to Feed Back to Regulate Upstream Components Merlin, Hippo, and Warts
